hydroxyflutamide
Danio rerio, Comparative Toxicogenomics Database, MeSH C014290

Interactions in context:
- hydroxyflutamide inhibits the reaction [[6-fluorotestosterone co-treated with Norgestrel] binds to and results in increased activity of AR protein] (PMID 33049310)
- hydroxyflutamide binds to and results in increased activity of ESR2B protein (PMID 33049310)
- hydroxyflutamide binds to and results in increased activity of THRB protein (PMID 33049310)
